OptFlux repository model iCAC490: nitrogen metabolism
Organism: Clostridium acetobutylicum ATCC 824
1 reaction and 1 gene.

1. carbonate hydro-lyase (carbon-dioxide-forming) (R00132), EC 4.2.1.1
   0.9 H+ + HCO3- <=> H2O + CO2  (cytoplasm)
   Genes: Unassigned